Curated chemical-gene interactions, Comparative Toxicogenomics Database
Organism: Homo sapiens

Effects on cell and tissue processes:
- the compound affects cellular metabolic process, in HEK293 Cells (PMID 32055740)
- the compound affects cellular metabolic process, in Caco-2 Cells (PMID 32055740)

Compound: methyl benzoate (MeSH C044605)
